Reaction: 2 trans,trans-Farnesyl diphosphate <-> H+ + Diphosphate + Presqualene diphosphate (SABIO-RK)
MetaNetX Reaction: MNXR146157
Rhea Reaction: 22675
MetaCyc Reaction: RXN-12263

Staphylococcus aureus: 4,4'-diapophytoene synthase (EC 2.5.1.96), crtM (Q2FV59). Source: Preparation, characterization, and optimization of an in vitro C30 carotenoid pathway (PMID 16269684).
  trans,trans-Farnesyl diphosphate => Diphosphate + H+ + Presqualene diphosphate; cofactor Mg2+; rate law Michaelis-Menten; recombinant; pH 7.7, 37 °C; concentration(unknown compound) 0.0364 mg/ml, concentration(Mg2+) 0.003 M, Km(trans,trans-Farnesyl diphosphate) 1.2e-06 M, concentration(trans,trans-Farnesyl diphosphate) 2.5e-06 to 5e-05 M, Vmax 8.889e-10 M s^-1